# NEURL1B
Type: protein
Organism: Homo sapiens
Identifier: A8MQ27
Protein name: E3 ubiquitin-protein ligase NEURL1B

Curated causal relations that act on it:
1. Ub:E2 (complex: E2 conjugating enzyme, Ubiquitin) up-regulates the activity of NEURL1B by ubiquitination.
  Evidence (PMID 34199813; Homo sapiens): The ubiquitination process is mediated sequentially by three classes of enzymes consisting of a Ub-activating enzyme E1, a Ub-conjugating enzyme E2, and a Ub ligase E3. Ub is first activated by E1 in an adenosine 5′-triphosphate (ATP)-dependent manner t